Organism: Plasmodium falciparum 3D7
Source: Malaria Parasite Metabolic Pathways (MPMP)

Roles in the map and the genes that fill them:
- Bromodomain-containing proteins: PF3D7_0110500 (bromodomain protein 3, putative; bdp3); PF3D7_1033700 (bromodomain protein 2); PF3D7_1212900 (bromodomain protein 2, putative); PF3D7_1475600 (bromodomain protein 4, putative, bdp4)
- GCN5 HAT (EC 2.3.1.48): PF3D7_0823300 (histone acetyltransferase GCN5)
- Histone H3: PF3D7_0610400 (histone H3); PF3D7_1333700 (histone H3-like centromeric protein CSE4)
- Histone H4: PF3D7_1105000 (histone H4)
- MYST HAT (EC 2.3.1.48): PF3D7_1118600 (histone acetyltransferase)

The pathway described above is: Structure and organization of centromeric chromatin

Category: Genetic Information Processing > Chromosome structure (Mitosis and Chromosome Separation); Genetic Information Processing > Histones and their modifications
